Organism: Kluyveromyces lactis (strain ATCC 8585 / CBS 2359 / DSM 70799 / NBRC 1267 / NRRL Y-1140 / WM37) (Yeast) (Candida sphaerica)

Sub-pathway: AMP from adenine
Step 1 of 1: Adenine phosphoribosyltransferase, gene APT1 (KLLA0B01309g), UniProt Q6CWV0, EC 2.4.2.7
  AMP + diphosphate = 5-phospho-alpha-D-ribose 1-diphosphate + adenine [RHEA:16609]
  Cofactors: Mg(2+)
  Location: Cytoplasm. Nucleus

Pathway: AMP biosynthesis via salvage pathway (purine metabolism) in Kluyveromyces lactis (strain ATCC 8585 / CBS 2359 / DSM 70799 / NBRC 1267 / NRRL Y-1140 / WM37) (Yeast) (Candida sphaerica).
